One subsystem of Jerby2010_Liver_Metabolism (BioModels MODEL1009150002), a genome-scale metabolic model of an unnamed organism: 5 reactions and 13 genes.

reaction | equation | compartment | EC | gene rule | PMID
3-Aminopropanoate:2-oxoglutarate aminotransferase (m) | 2-Oxoglutarate + beta-Alanine <-> L-Glutamate + Malonate semialdehyde | mitochondrion | 2.6.1.19, 2.6.1.55 | (18.1) or (18.2) | -
Spermidine:(acceptor) oxidoreductase | H2O + O2 + Spermidine -> 1,3-Diaminopropane + 4-Aminobutanal + Hydrogen peroxide | cytoplasm | - | - | -
1,3-Diaminopropane:oxygen oxidoreductase (deaminating) | 1,3-Diaminopropane + H2O + O2 -> beta-Aminopropion aldehyde + Hydrogen peroxide + Ammonium | cytoplasm | - | (8639.1) or (26.1) or (314.2) or (314.1) | -
beta-Aminopropion aldehyde:NAD+ oxidoreductase | beta-Aminopropion aldehyde + H2O + NAD+ -> beta-Alanine + 2 H+ + NADH | cytoplasm | - | (8854.2) or (501.1) or (216.1) or (224.1) or (8854.3) or (223.1) or (8854.1) | -
Aminobutyraldehyde dehydrogenase | 4-Aminobutanal + H2O + NAD+ -> 4-Aminobutanoate + 2 H+ + NADH | cytoplasm | 1.2.1.-, 1.2.1.19, 1.2.1.3 | 223.1 | -

Genes: 18.1, 18.2, 223.1, 8639.1, 26.1, 314.2, 314.1, 8854.2, 501.1, 216.1, 224.1, 8854.3, 8854.1

Subsystem: beta-Alanine metabolism